A human disease entry

Genes:
  POLR3A (RNA polymerase III subunit A)

This disease is Wiedemann-Rautenstrauch syndrome.
KEGG disease H02917
Category: Congenital malformation

Wiedemann-Rautenstrauch syndrome (WDRTS), also known as neonatal progeroid syndrome, is a rare autosomal recessive condition characterized by growth retardation, sparse scalp hair, generalised lipodystrophy with characteristic local fatty tissue accumulations, and unusual face. It has been reported that mutations in POLR3A cause this syndrome. POLR3A encodes the largest subunit of the DNA-dependent RNA polymerase III.

Classification:
  Human diseases in ICD-11 classification > 20 Developmental anomalies > Multiple developmental anomalies or syndromes > LD2B  Syndromes with premature ageing appearance as a major feature

Cross-references:
  ICD-11: LD2B
  MeSH: C536423
  OMIM: 264090

References:
  Arboleda G et al. Neonatal progeroid syndrome (Wiedemann-Rautenstrauch syndrome): report of three affected sibs. Am J Med Genet A 155A:1712-5 (2011) doi:10.1002/ajmg.a.34019
  Jay AM et al. Neonatal progeriod syndrome associated with biallelic truncating variants in POLR3A. Am J Med Genet A 170:3343-3346 (2016) doi:10.1002/ajmg.a.37960
  Paolacci S et al. Specific combinations of biallelic POLR3A variants cause Wiedemann-Rautenstrauch syndrome. J Med Genet 55:837-846 (2018) doi:10.1136/jmedgenet-2018-105528
